Intestinal schistosomiasis
Organism: Homo sapiens
Source: DisGeNet, disease

Members (3):
1. NOS2, SOD1, TLR9